Aminoglutethimide
Rattus norvegicus, Comparative Toxicogenomics Database, MeSH D000616

Aminoglutethimide results in decreased expression of mRNA:
- Hsd17b7 (PMID 9231770)
- Spp1 (PMID 23558518)

Effects on cell and tissue processes:
- Aminoglutethimide inhibits the reaction [Testosterone results in increased positive regulation of estrogen biosynthetic process], in Ovary, Subcellular Fractions (PMID 21259292)
- Aminoglutethimide inhibits the reaction [[Testosterone results in increased positive regulation of estrogen biosynthetic process] which results in increased chemical synthesis of Estradiol], in Ovary, Subcellular Fractions (PMID 21259292)
